IVM-induced PAK1/Akt/mTOR-mediated autophagy.IVM promotes degradation of PAK1 by ubiquitination/proteasome pathway, thereby inhibiting the Akt/mTOR signaling pathway
Ivermectin, a potential anticancer drug derived from an antiparasitic drug. Mingyang Tang, et al. Pharmacol Res. 2021 Jan;163:105207-105207. PMC7505114, F3

Mechanisms of IVM-induced PAK1/Akt/mTOR-mediated autophagy.IVM promotes degradation of PAK1 by ubiquitination/proteasome pathway, thereby inhibiting the Akt/mTOR signaling pathway. Subsequently, the inactivation Akt/mTOR signaling cannot inhibit the formation of the Beclin-1 complex, thus inducing the formation autophagosome. Overall, IVM can induce autophagy through PAK1/Akt/mTOR pathway to represses the growth of cancer cells independent of apoptosis. (Ub:Ubiquitination, P:Phosphorylation)

Automatic matches of the figure's words to Homo sapiens gene names (unchecked): PAK1, C3, PIK3C3, ATG14, MTOR
